3-amino-5-hydroxybenzoate synthase
KEGG ortholog K16016
Symbol: rifK, asm24, asm43
EC: 4.2.1.144, 2.6.1.-

## Reactions catalysed
* UDP-3-ketoglucose + L-Glutamate <=> UDP-kanosamine + 2-Oxoglutarate (R06586)
* 5-Amino-5-deoxy-3-dehydroshikimate <=> 3-Amino-5-hydroxybenzoate + H2O (R06595)

## Pathways
* Biosynthesis of ansamycins (map01051)
* Biosynthesis of secondary metabolites (map01110)

## Functional classification
* Enzymes > 2. Transferases > 2.6  Transferring nitrogenous groups > 2.6.1  Transaminases > 2.6.1.-
* Enzymes > 4. Lyases > 4.2  Carbon-oxygen lyases > 4.2.1  Hydro-lyases > 4.2.1.144  3-amino-5-hydroxybenzoate synthase

## Cross-references
* RN: R06586 R06595

## References
* Kim CG et al. 3-Amino-5-hydroxybenzoic acid synthase, the terminal enzyme in the formation of the precursor of mC7N units in rifamycin and related antibiotics. J Biol Chem 273:6030-40 (1998) PMID:9497318
* Floss HG et al. The biosynthesis of 3-amino-5-hydroxybenzoic acid (AHBA), the precursor of mC7N units in ansamycin and mitomycin antibiotics: a review. J Antibiot (Tokyo) 64:35-44 (2011) doi:10.1038/ja.2010.139
* Yu TW et al. The biosynthetic gene cluster of the maytansinoid antitumor agent ansamitocin from Actinosynnema pretiosum. Proc Natl Acad Sci U S A 99:7968-73 (2002) doi:10.1073/pnas.092697199
